Shisa5: innate immunity interactions
Curated in InnateDB. Organism: Mus musculus.

Complex of 291 interactors (physical association; G3bp1 rna, Mug1 rna, Sepsecs rna, Kif24 rna, Rtn3 rna, Tmem210 rna, Bpifb5 rna, Bcas1 rna, Mamld1 rna, 4933411K16Rik rna, Mfge8 rna, Tead3 rna, Cope rna, P4htm rna, Dnttip1 rna, Rab11fip2 rna, Dnajc10 rna, Src rna, Fbxo28 rna, Fstl4 rna, Mrpl15 rna, Zc3h10 rna, Mob3b rna, Mt4 rna, Bdkrb1 rna, Hmox1 rna, 6030452D12Rik rna, Ubr3 rna, Ikbke rna, Ctnna1 rna, Dcaf7 rna, Kndc1 rna, Camk1g rna, Dcaf5 rna, Hira rna, Ranbp2 rna, Kpnb1 rna, Mink1 rna, BC025446 rna, 1700019G17Rik rna, Ddx17 rna, Taar9 rna, Pgf rna, Mapk8ip2 rna, Rps2 rna, Slc25a4 rna, Chid1 rna, Slc25a1 rna, Pycrl rna, Tmprss3 rna, Gm6460 rna, Draxin rna, Tnxb rna, Fus rna, Rangap1 rna, Stk17b rna, Gtpbp6 rna, Fgfr4 rna, Miox rna, 2310061C15Rik rna, Tnrc6c rna, Nlrc5 rna, Epn1 rna, Dlst rna, Neu1 rna, Asb13 rna, Rere rna, Luc7l2 rna, Srsf1 rna, Ccnc rna, Ebf4 rna, Chd4 rna, Mknk2 rna, Hadh rna, Scarf2 rna, 2310036O22Rik rna, Acsf2 rna, Cxcr4 rna, Ddi2 rna, Mtch2 rna, Zfp692 rna, Ifngr2 rna, March6 rna, Rundc3a rna, Snhg3 rna, Kpna2 rna, Sox15 rna, BC005537 rna, Hdac10 rna, Pcsk7 rna, Npm3 rna, Pfkl rna, Gabarap rna, Serpina10 rna, Ddx51 rna, Sdk2 rna, Csnk1g2 rna, Pi4ka rna, Rnf115 rna, Sumo3 rna, Gnpat rna, Masp2 rna, Tbrg4 rna, Vamp2 rna, Sdf2l1 rna, Alg9 rna, Cth rna, Parvg rna, Tssk5 rna, Sh3rf1 rna, Zranb2 rna, Sec24c rna, Recql5 rna, Psmd6 rna, Parl rna, Rsl24d1 rna, Rnf5 rna, Mdn1 rna, Rab4b rna, Rexo1 rna, Thumpd3 rna, Atp13a2 rna, Pou2af1 rna, Timm23 rna, Chd3 rna, Tmbim6 rna, Ifrd2 rna, Srsf5 rna, Gnas rna, Smg5 rna, Hnrnpab rna, Mal rna, Pex19 rna, Srpr rna, Rnf4 rna, Olfr1163 rna, Traf2 rna, Bap1 rna, Aspa rna, Shisa5 rna, Acaca rna, Ddx50 rna, Olfr684 rna, Rbx1 rna, Coq6 rna, Dtnb rna, Eif4g1 rna, Morc2a rna, Opn5 rna, Anapc2 rna, Lrrc33 rna, Rabggtb rna, Pdia6 rna, Tcf3 rna, Glt8d1 rna, Wdr61 rna, Inhbb rna, Adnp2 rna, Ilf3 rna, Ubp1 rna, Ranbp3 rna, R3hdm1 rna, Mcm7 rna, Xrn2 rna, Hiat1 rna, Mcm4 rna, Pa2g4 rna, P2rx4 rna, Dand5 rna, Slc29a1 rna, Elovl1 rna, Ccna2 rna, Rbm38 rna, Dtymk rna, Appbp2 rna, ORF61 rna, Mef2d rna, Mkrn1 rna, Tkt rna, Ddx49 rna, Dgkz rna, Amy1 rna, Nat10 rna, Ankzf1 rna, Cabin1 rna, Ptp4a2 rna, Lactb2 rna, Pml rna, Imp3 rna, Polr2d rna, Bst2 rna, Emd rna, 2010204K13Rik rna, D4Wsu53e rna, Lrrc71 rna, Rcl1 rna, Arhgap23 rna, Ahcy rna, Bhlhe40 rna, Cyb5r1 rna, Bag3 rna, Ivns1abp rna, Lphn1 rna, Ak2 rna, Spcs3 rna, Tug1 rna, Nedd8 rna, B4galt1 rna, Pitpnm2 rna, 2410001C21Rik rna, Actc1 rna, Rasal1 rna, Rnf123 rna, TDPOZ1 rna, 1300001I01Rik rna, Xrcc6bp1 rna, Rer1 rna, Cyb5b rna, Pcnp rna, Stmn1 rna, Nup62 rna, Gna11 rna, Ncapd2 rna, Dpp7 rna, Vipas39 rna, Arfgap1 rna, Cd72 rna, Mll2 rna, Klhdc2 rna, Mll3 rna, Rmnd1 rna, 2810008D09Rik rna, Wdr77 rna, Slc35c2 rna, Tlk2 rna, Pdcd6 rna, Irf3 rna, Rgl2 rna, Rrnad1 rna, Clk1 rna, BC005624 rna, Zcchc17 rna, Fermt3 rna, Dync1li1 rna, Ing4 rna, Ace rna, Mettl22 rna, Tef rna, Dnaja3 rna, Pafah1b3 rna, Pdcd11 rna, Atp2a1 rna, Sall1 rna, Ctsa rna, Atg4d rna, Rbm6 rna, Slc25a12 rna, Psmb7 rna, Dctn2 rna, Ino80 rna, Chtop rna, Fbxl3 rna, Bmi1 rna, Csnk1d rna, Arl1 rna, Clcn4-2 rna, Tuba3a rna, Oxct1 rna, Trim25 rna, Tbc1d23 rna, Pnp rna, Mbtd1 rna, Trim11 rna, Akt3 rna, Kif1c rna, Prpsap1 rna, Smap2 rna, Larp1 rna, Olfr456 rna, Supt4h1 rna, Spata2 rna, Uhrf1bp1l rna, Sae1 rna). rna immunoprecipitation, B cell, spleen, PMID 23553835